MNXR102758: PI4P3K 18 1 20 4

Reaction: Pail4p hs 18 1 20 4 + ATP = Pail34p hs 18 1 20 4 + ADP
Not balanced or not checked.

The same reaction in each source database:
- BiGG PI4P3K_18_1_20_4 (PI4P3K 18 1 20 4): ADP C10H12N5O10P2 + H+ + Pail34p hs 18 1 20 4[c] = ATP C10H12N5O13P3 + Pail4p hs 18 1 20 4[c]
